Organism: Pseudomonas aeruginosa PAO1
Source: PAMDB

Proteins:
conserved hypothetical protein (PA3373)

Metabolites:
Adenosine diphosphate; Ribose 1-phosphate; D-Ribose 5-phosphate; Phosphoribosyl pyrophosphate; Adenosine monophosphate; Hydrogen Ion; Adenosine triphosphate; Ribose 1,5-bisphosphate

Pathway: PRPP Biosynthesis